Possible Homo sapiens genes, matched automatically to the figure's text: SRC, RHO, PDK1, CDC42

Caption: SDF binding to CXCR4 leads to the activation of multiple G protein-dependent signaling pathways, resulting in diverse biological outcomes such as migration, adhesion, and transcriptional activation. Pathways activated and outcomes elicited may differ between CXCR4+ cell types. Two potential G protein-independent pathways have been described. Tyrosine phosphorylation of CXCR4 results in the recruitment and activation of the JAK/STAT pathway, while p38 and ERK activation has been shown to be partially dependent on arrestin-3. Following activation, GRK phosphorylation results in the recruitment of arrestin 2/3 and subsequent internalization. CXCR4 is also ubiquitinated by AIP4 at the plasma membrane, which results in its sorting to and degradation in lysosomes. However, a portion of the internalized receptor may also recycle back to the plasma membrane.
Paper: Regulation of CXCR4 Signaling. John M. Busillo, et al. Biochim Biophys Acta. ;1768(4):952-963. PMC1952230, Figure 1
Pathway figure: Regulation of CXCR4 Signaling
